Regulated operon: yccK
Species: Bacillus subtilis 168
Database: DBTBS 4.1

Genes
Genes Synonyms Direction Genome position Function COG ID
yccK yzaE + 298466..299398 COG0667C

Operon evidence: Northern blotting (1.1 kb transcript); downstream gene is on the opposite strand
Reference: BSORF

Promoters

No Data

Terminator

Terminator sequence Absolute position Position from stop codon Free energy [kcal/mol] Downstream of
GGAAATAGCCGTCATGGCTATTTCCTTTTGGTGTT
     >>>>>     <<<<<
299408..299422
10..24
-8.6
yccK
